lrp4 (ZFIN:ZDB-GENE-130129-1)
Organism: Danio rerio
Type: Gene Ontology causal activity model

Annotated activities:
- lrp4 acts causally upstream of or within establishment of synaptic specificity at neuromuscular junction [PMID 27151977]
- lrp4 acts causally upstream of or within neuromuscular synaptic transmission [PMID 17918238]